Pathway figure: BR signaling and its impact on CBF expression
Paper: Modes of Brassinosteroid Activity in Cold Stress Tolerance. Veronica E. Ramirez, et al. Front Plant Sci. 2020;11:583666. PMC7677411, F3
Automatic matches of the figure's words to Homo sapiens gene names (unchecked): BAK1, BIN2, ICE1, ENO2

Caption: BR signaling and its impact on CBF expression. In the presence of BRs, BRI1 binds to BAK1, to activate inhibition of BIN2-type kinases and thereby impair the phosphorylation and inactivation of the transcription factors ICE1, PIF4, CES, and BZR1 that control expression of specific CBFs. Cold may impact this pathway by multiple means, including effects of calcium-activated CDPKs, CRLK1/2-controlled MAP kinases, and cold-induced SUMOylation events. In addition to CBF-control, BR signaling also impacts CBF-independent modes of COR gene regulation, our understanding of which is summarized on the left. However, how this activity is realized is yet unknown.
